SCARF1: pathway-derived functional interactions
Reactome functional interaction network. Organism: Homo sapiens.

SCARF1 is acted on by [expression control] EP300, SP1.
SCARF1 is functionally linked, without direction, to [same complex, shared input] APOB, CALR, HSP90AA1, HSPH1, HYOU1.